EP300
Organism: Homo sapiens
Modification: acetylation
Protein name: Histone acetyltransferase p300

Substrates and sites (the sources may list a subunit or partner of the modifying enzyme):
1. ABL1: Lys711 [dbPTM; PMID 16648821]; Lys730 [HPRD; PMID 16648821]
2. APEX1: Lys6 [HPRD; PMID 14633989]; Lys7 [HPRD, dbPTM; PMID 14633989]
3. AR: Lys101 [HPRD; PMID 10779504]
4. CDK9: Lys44 [dbPTM; PMID 17452463, 18250157]
5. DUSP1: Lys57 [SIGNOR; PMID 20626350]
6. EP300: Lys1499 [HPRD; PMID 15004546, 19608861]; Lys1542 [HPRD; PMID 15004546, 19608861]; Lys1546 [HPRD; PMID 15004546, 19608861]; Lys1549 [HPRD; PMID 15004546, 19608861]; Lys1550 [HPRD; PMID 15004546, 19608861]; Lys1554 [HPRD; PMID 15004546, 19608861]; Lys1555 [HPRD; PMID 15004546, 19608861]; Lys1558 [HPRD; PMID 15004546, 19608861]; Lys1560 [HPRD; PMID 15004546, 19608861]
7. ETV1: Lys33 [HPRD; PMID 12917345]; Lys116 [HPRD; PMID 12917345]
8. FEN1: Lys354 [HPRD; PMID 11430825]; Lys375 [HPRD; PMID 11430825, 19608861]; Lys377 [HPRD; PMID 11430825]; Lys380 [HPRD; PMID 11430825]
9. H3-3B: Lys28 [SIGNOR; PMID 21131905]
10. HMGN1: Lys3 [HPRD; PMID 10753971]; Lys14 [HPRD; PMID 10753971, 19608861]; Lys18 [HPRD; PMID 10753971]; Lys27 [HPRD; PMID 10753971]; Lys31 [HPRD; PMID 10753971]; Lys38 [HPRD; PMID 10753971]; Lys48 [HPRD; PMID 10753971]; Lys53 [HPRD; PMID 10753971]; Lys55 [HPRD; PMID 10753971]; Lys61 [HPRD; PMID 10753971]; Lys82 [HPRD; PMID 10753971, 19608861]
11. HMGN2: Lys3 [HPRD; PMID 10207070, 10753971]; Lys31 [HPRD; PMID 10753971, 19608861]; Lys82 [HPRD; PMID 10753971, 19608861]
12. JUN: Lys271 [HPRD; PMID 11689449]
13. KAT5: Lys216 [HPRD; PMID 16001085]; Lys230 [HPRD; PMID 16001085]; Lys268 [HPRD; PMID 16001085]; Lys282 [HPRD; PMID 16001085]; Lys301 [HPRD; PMID 16001085]; Lys315 [HPRD; PMID 16001085]
14. KLF5: Lys369 [HPRD; PMID 14612398]
15. KPNA2: Lys22 [HPRD, SIGNOR; PMID 10801418, 15342649]
16. MYB: Lys471 [HPRD; PMID 10656693, 19608861]; Lys480 [HPRD; PMID 10656693, 19608861]; Lys485 [HPRD; PMID 10656693]
17. MYOD1: Lys99 [HPRD; PMID 10944526]; Lys102 [HPRD; PMID 10944526]; Lys104 [HPRD; PMID 10944526]
18. PCK1: Lys70 [SIGNOR; PMID 21726808]; Lys71 [SIGNOR; PMID 21726808]; Lys594 [SIGNOR; PMID 21726808]
19. RELA: Lys122 [HPRD, dbPTM; PMID 12419806]; Lys123 [HPRD, dbPTM; PMID 12419806]; Lys218 [HPRD; PMID 12456660, 15171256]; Lys221 [HPRD; PMID 12456660, 15171256]; Lys310 [HPRD, SIGNOR; PMID 12456660, 15171256, 19608861, 15152190]
20. RUNX3: Lys148 [HPRD; PMID 15138260]; Lys186 [HPRD; PMID 15138260]; Lys192 [HPRD; PMID 15138260]
21. SMAD2: Lys19 [SIGNOR; PMID 17074756]
22. SMAD3: Lys19 [SIGNOR; PMID 17074756]; Lys378 [SIGNOR; PMID 16862174]
23. SMAD7: Lys64 [SIGNOR; PMID 12408818, 15831498]; Lys70 [SIGNOR; PMID 12408818, 15831498]
24. STAT3: Lys685 [HPRD; PMID 15649887]
25. TP53: Lys292 [HPRD; PMID 12724314, 19608861]; Lys305 [HPRD; PMID 12724314, 19608861]; Lys370 [HPRD; PMID 9288740]; Lys372 [HPRD; PMID 9288740]; Lys373 [HPRD, SIGNOR; PMID 9288740, 11070080]; Lys381 [HPRD; PMID 19608861, 9288740]; Lys382 [HPRD, SIGNOR; PMID 19608861, 9744860, 11070080]